LysR regulon
Escherichia coli str. K-12 substr. MG1655, RegPrecise 3

Biological process: Lysine biosynthesis
Effector: LL-2,6-Diaminopimelate
Regulator family: LysR
Regulator locus tag: b2839
Regulog: LysR - Enterobacteriales
Regulator type: Transcription factor
Size: 2 genes in 2 operons
Method: comparative genomics reconstruction; positions are relative to the first gene's start codon

Regulated operons:
Operon lysA
  Site: CATATCATTTTTGCATAG at -95 (score 5)
  lysA (b2838): Diaminopimelate decarboxylase (EC 4.1.1.20)
Operon lysR
  Site: CTATGCAAAAATGATATG at -44 (score 5)
  lysR (b2839): Transcriptional activator protein LysR
